Relations of Homo sapiens XCR1 in Comparative Toxicogenomics Database, through Pathway Commons
Gene-to-gene relations here were derived automatically, often by joining two papers through a shared chemical. They need not mean that one gene acts on the other.

XCR1 has its expression controlled by NOG [PMID 27188386].
XCR1 has its state changed by CXCL8 [PMID 25435355, 28238931]; HSPA1A [PMID 25435355, 31730894].
XCR1 is affected by (+)-catechin [PMID 15465739]; 1-nitropyrene [PMID 19428942]; Flavonoids analog [PMID 15465739]; S-(1,2-dichlorovinyl)-L-cysteine [PMID 35811015]; atrazine [PMID 22378314]; benzo[a]pyrene [PMID 25435355, 27901495]; bisphenol A [PMID 31601247]; dorsomorphin [PMID 27188386]; iron(2+) sulfate (anhydrous) [PMID 19428942]; lipopolysaccharide [PMID 35811015]; ozone [PMID 35430440]; polyphenol [PMID 15465739]; silicon dioxide [PMID 19428942]; tert-butyl hydroperoxide [PMID 29432895]; valproic acid [PMID 27188386, 29154799]; zinc dichloride [PMID 19428942].